Organism: Acidiphilium cryptum (strain JF-5)

Sub-pathway: L-leucine from 3-methyl-2-oxobutanoate
Step 2 of 4: 3-isopropylmalate dehydratase large subunit, gene leuC (Acry_2149), UniProt A5G0G6, EC 4.2.1.33
  (2R,3S)-3-isopropylmalate = (2S)-2-isopropylmalate [RHEA:32287]
  Cofactors: [4Fe-4S] cluster
  Evidence for the pathway: by sequence model

Pathway: L-leucine biosynthesis (amino-acid biosynthesis) in Acidiphilium cryptum (strain JF-5).
